Reaction: hydrogencarbonate (MNXM1094693) [side 1] + glutathione (MNXM490899) [side 1] + taurolithocholate (MNXM731413) [side 2] = hydrogencarbonate (MNXM1094693) [side 2] + glutathione (MNXM490899) [side 2] + taurolithocholate (MNXM731413) [side 1]
Mass and charge balanced. Transport between compartments.
Compounds:
- hydrogencarbonate (MNXM1094693; chebi:17544), CHO3, charge -1, SMILES [H]OC(=O)[O-]
- glutathione (MNXM490899; chebi:57925), C10H16N3O6S, charge -1, SMILES [NH3+][C@@H](CCC(=O)N[C@@H](CS)C(=O)NCC(=O)[O-])C(=O)[O-]
- taurolithocholate (MNXM731413; chebi:17179), C26H44NO5S, charge -1, SMILES C[C@H](CCC(=O)NCCS(=O)(=O)[O-])[C@H]1CC[C@H]2[C@@H]3CC[C@@H]4C[C@H](O)CC[C@]4(C)[C@H]3CC[C@]12C

The same reaction in each source database:
- BiGG: Reduced glutathione [extracellular] + Bicarbonate [extracellular] + Taurolithocholate [cytosol] = Reduced glutathione [cytosol] + Bicarbonate [cytosol] + Taurolithocholate [extracellular]
- VMH: Bicarbonate [cytosol] + Reduced glutathione [cytosol] + taurolithocholate [extracellular] => Bicarbonate [extracellular] + Reduced glutathione [extracellular] + taurolithocholate [cytosol]

Names: Resistance-Nodulation-Cell Division (RND)
EC numbers: 2.A.60.1.14
Source identifiers: BiGG r2144, VMH r2144
MetaNetX MNXR106041
